Possible Homo sapiens genes, matched automatically to the figure's text: C1QB, C1R, C1QA, C1QC, C1S

Caption: A model summarizing the signaling functions of Cl−. Intracellular Cl− concentration tightly controls by Cl− influx and efflux transporters that keep [Cl−]in above electrochemical potential. Cell stimulation often rapidly reduces [Cl−]in or causes [Cl−]in oscillations. The changes in [Cl−]in are translated to cellular responses by direct binding of Cl− to a variety of proteins and changes in their activity. The best understood form of signaling by [Cl−]in is regulation of protein kinases and phosphatases. However, regulation of several transporters by binding of Cl− to them, including transporters that do not transport Cl−, is well documented. By regulation of K+ channels, [Cl−]in indirectly affects the membrane potential, in addition to its direct effect on the membrane potential as a conductive ion. [Cl−]in also has long-term effects by binding and activating transcription factors to regulate gene expression. Although [Cl−]in binding to the various proteins and regulation of their activity are well documented, the [Cl−]in binding sites are not always known, and the physiological roles of signaling by [Cl−]in in animal studies is mostly not documented. The exception is the role of [Cl−]in in the WNK/SPAK pathway. Regulation of enzymes, ion channels and transporters, and signaling by G protein-coupled receptors by [Cl−]out is also well documented. However, this is the least understood form of signaling by Cl−, and its physiological role is rarely documented or understood.
Paper: Cl− as a bona fide signaling ion. Benjamin P. Lüscher, et al. Am J Physiol Cell Physiol. 2020 Jan 1;318(1):C125-C136. PMC6985830, Fig. 6
Pathway figure: Model summarizing the signaling functions of Cl−
